ZNF473: pathway-derived functional interactions
Reactome functional interaction network. Organism: Homo sapiens.

ZNF473 is acted on by [expression control] E2F6, HSF1, NRF1, STAT1, STAT3.
ZNF473 is functionally linked, without direction, to [same complex, shared input] NCBP1, NCBP2, SLBP.
ZNF473 is functionally linked, without direction, to [same complex] LSM10, LSM11, SNRPB, SNRPD3, SNRPE, SNRPF, SNRPG.